Reaction: H(+) (MNXM1) [side 1] + ADP (MNXM40333) [side 1] + 1-oleoyl-2-(3E)-hexadecenoyl-phosphatidylglycerol (MNXM9561) [side 2] + phosphate (MNXM9) [side 1] = ATP (MNXM3) [side 1] + 1-oleoyl-2-(3E)-hexadecenoyl-phosphatidylglycerol (MNXM9561) [side 1] + H2O (WATER) [side 1]
Mass and charge balanced. Transport between compartments.

The same reaction in each source database:
- ModelSEED: H2O [inside] + ATP [inside] + 1-(9Z-octadecenoyl)-2-(3E-hexadecenoyl)-sn-glycero-3-phospho-(1'-sn-glycerol) [inside] = ADP [inside] + Phosphate [inside] + H+ [inside] + 1-(9Z-octadecenoyl)-2-(3E-hexadecenoyl)-sn-glycero-3-phospho-(1'-sn-glycerol) [outside]

Names: Mg2+-ATPase; 3.6.3.1-RXN.ce.metaexp.CPD-2184_CPD-2184; ATP phosphohydrolase (phospholipid-flipping); aminophospholipid-transporting ATPase; flippase; phospholipid-translocating ATPase
EC numbers: 3.6.3.1 (Transferred entry: 7.6.2.1)
Source identifiers: ModelSEED rxn18210
MetaNetX MNXR174537
